G-protein coupled receptor-associated sorting protein 1
KEGG ortholog K26231
Symbol: GPRASP1

[Functional classification]
  KEGG Orthology (KO) > Brite Hierarchies > Protein families: genetic information processing > Membrane trafficking
  Membrane trafficking > Autophagy > Other autophagy associated proteins > Others

[Genes in model organisms]
  Homo sapiens (human): GPRASP1
  Mus musculus (house mouse): Gprasp1
  Rattus norvegicus (rat): Gprasp1

[References]
  He C et al. Beclin 2 functions in autophagy, degradation of G protein-coupled receptors, and metabolism. Cell 154:1085-1099 (2013) doi:10.1016/j.cell.2013.07.035
